Pathway: glycolysis
Organism: Thermoproteus tenax (strain ATCC 35583 / DSM 2078 / JCM 9277 / NBRC 100435 / Kra 1)

Class: Carbohydrate degradation

Sub-pathway: D-glyceraldehyde 3-phosphate and glycerone phosphate from D-glucose
Step 3 of 4: Pyrophosphate--fructose 6-phosphate 1-phosphotransferase, gene pfp (TTX_1277), UniProt G4RK16, EC 2.7.1.90
  beta-D-fructose 6-phosphate + diphosphate = beta-D-fructose 1,6-bisphosphate + phosphate + H(+) [RHEA:13613] PMID:9555897
  Cofactors: Mg(2+)
  Regulation: Non-allosteric.
  Location: Cytoplasm
  Function: Catalyzes the phosphorylation of D-fructose 6-phosphate, the first committing step of glycolysis. Uses inorganic phosphate (PPi) as phosphoryl donor instead of ATP like common ATP-dependent phosphofructokinases (ATP-PFKs), which renders the reaction reversible, and can thus function both in glycolysis and gluconeogenesis. Consistently, PPi-PFK can replace the enzymes of both the forward (ATP-PFK) and reverse (fructose-bisphosphatase (FBPase)) reactions.
  Evidence for the pathway: by sequence model

Sub-pathway: D-glyceraldehyde 3-phosphate from glycerone phosphate
Step 1 of 1: Triosephosphate isomerase, gene tpiA (TTX_0494), UniProt Q8NKN9, EC 5.3.1.1
  D-glyceraldehyde 3-phosphate = dihydroxyacetone phosphate [RHEA:18585]
  Location: Cytoplasm
  Function: Involved in the gluconeogenesis. Catalyzes stereospecifically the conversion of dihydroxyacetone phosphate (DHAP) to D-glyceraldehyde-3-phosphate (G3P).
  Evidence for the pathway: by sequence model
